Regulon: SoxR regulon
Organism: Enterobacter sp. 638
Source: RegPrecise 3
Regulator type: Transcription factor
Regulation mode: activator (repressor)
Size: 3 genes in 3 operons
Method: comparative genomics reconstruction; positions are relative to the first gene's start codon
Biological process: Superoxide stress response
Effector: Paraquat
Regulator family: MerR
Regulator locus tag: Ent638_0267
Regulog: SoxR - Enterobacteriales

Regulated operons:
- PF00903. Site: ACCTCAAGTTAACTTTAGCT at -64 (score 6.3). Genes: PF00903 (Ent638_2697): Glyoxalase/bleomycin resistance protein/dioxygenase.
- soxS. Site: ACCTCAAGTTAACTTGAGGA at -87 (score 7.4). Genes: soxS (Ent638_0266): Transcriptional activator of superoxide response regulon, AraC family.
- soxR. Site: TCCTCAAGTTAACTTGAGGT at -31 (score 7.4). Genes: soxR (Ent638_0267): Redox-sensitive transcriptional activator, MerR family.
